# XPC
Organism: Homo sapiens
Identifier: Q01831
Protein name: DNA repair protein complementing XP-C cells

Regulation collected from pathway and interaction resources:
- TP53 (Cellular tumor antigen p53) activates XPC [ACSN, SPIKE; PMID 10367887, 10779360, 10962562, 12496474, 12771027, 19004803, 20066118, 20182602, 20457558, 21340684, 6396087, 9346961, 9892649, 12242345, 12967652]
- DDB2 (DNA damage-binding protein 2) activates XPC [BioGRID, HPRD, SPIKE, Wang; PMID 22039351, 23319653, 29604309, 15882621, 19740755]
- GTF2H1 (General transcription factor IIH subunit 1) activates XPC [DIP, HINT, HPRD, Wang; PMID 26278177, 10734143, 34591642, 37076618, 11259578]
- ERCC3 (General transcription and DNA repair factor IIH helicase/translocase subunit XPB) activates XPC [HINT, HPRD, Wang; PMID 10734143, 26278177, 34591642, 37076618]
- XPA (DNA repair protein complementing XP-A cells) activates XPC [BioGRID, HINT, Wang; PMID 12486030, 37076618]
- ATM (Serine-protein kinase ATM) acts on XPC [SPIKE; PMID 17525332]
- ATR (Serine/threonine-protein kinase ATR) activates XPC [SIGNOR; PMID 23422745]
- CSNK2A1 (Casein kinase II subunit alpha) activates XPC [PhosphoSite, SIGNOR; PMID 29660033]
- CUL4A+DDB1+DDB2+RBX1 complex activates XPC [SPIKE; PMID 15882621]
- DDB1+DDB2 complex activates XPC [SPIKE; PMID 12944386]
- E2F1 (Transcription factor E2F1) activates XPC [SPIKE; PMID 19376752]
- ERCC2 (General transcription and DNA repair factor IIH helicase subunit XPD) activates XPC [HINT, Wang; PMID 37076618]
- GTF2H3 (General transcription factor IIH subunit 3) activates XPC [HINT, Wang; PMID 37076618]
- GTF2H4 (General transcription factor IIH subunit 4) activates XPC [HINT, Wang; PMID 37076618]
- PPM1D (Protein phosphatase 1D) inhibits XPC [SPIKE; PMID 20451471]
- SMARCA4 (SWI/SNF-related matrix-associated actin-dependent regulator of chromatin subfamily A member 4) activates XPC [SPIKE; PMID 19740755]
- Signalling regulators without a cited paper, each activates XPC: ERCC5, GTF2H2 [Wang]
- TP53 (Cellular tumor antigen p53) induces transcription of XPC [ExTRI, ReMap, RegNetwork, TRED, TRRUST, DoRothEA confidence A; PMID 12242345, 12771027, 12967652, 15927209, 16357511, 22336944, 23050045]
- SP1 (Transcription factor Sp1) induces transcription of XPC [ExTRI, TRRUST, DoRothEA confidence D; PMID 19934262, 21507255]
- AR (Androgen receptor) regulates transcription of XPC [HTRIdb; PMID 20610535]
- BRCA1 (Breast cancer type 1 susceptibility protein) induces transcription of XPC [ENCODE-proximal, TRRUST; PMID 12647291]
- CREB1 (Cyclic AMP-responsive element-binding protein 1) induces transcription of XPC [ExTRI, NTNU.Curated, TRRUST, DoRothEA confidence D; PMID 21507255]
- E2F1 (Transcription factor E2F1) induces transcription of XPC [ExTRI, NTNU.Curated, PAZAR, DoRothEA confidence D; PMID 19376752]
- E2F4 (Transcription factor E2F4) represses transcription of XPC [ExTRI, NTNU.Curated; PMID 19644500]
- HIF1A (Hypoxia-inducible factor 1-alpha) induces transcription of XPC [ExTRI, TRRUST, DoRothEA confidence D; PMID 19934262]
- SIRT1 (NAD-dependent protein deacetylase sirtuin-1) represses transcription of XPC [TRRUST; PMID 21149730]
- TP63 (Tumor protein 63) induces transcription of XPC [TRRUST, DoRothEA confidence D; PMID 17984111]
- Small molecules without a cited paper, each acts on XPC: 31703 [CancerDrugsDB]
- Phosphorylation at Ser94 by CSNK2A1 [PhosphoSite, SIGNOR; PMID 29660033]
- Phosphorylation at Ser129 by CSNK2A1 [PhosphoSite]
- Binding partners, no direction known: CETN2 [HINT, HPRD, IntAct, LMPID, SPIKE; PMID 11279143, 16533048, 16627479, 17897675, 21962512, 33961781, 34591612, 34591642, 35271311, 37076618]; CETN3 [BioGRID, HINT; PMID 30251372, 33961781, 34591612, 34591642]; CLSPN [SPIKE; PMID 17196446]; LSM3 [HPRD, SPIKE; PMID 15231747, 17145710]; RAD23A [HINT, HPRD, Lit-BM-17, SPIKE; PMID 24258024, 33961781, 34591612, 34591642, 9164480, 9372924, 16713569]; RAD23B [BioGRID, HINT, HPRD, IntAct, Lit-BM-17, SPIKE, Wang; PMID 10873465, 9372923, 9734359, 10488153, 11259578, 11279143, 24258024, 33961781, 34591612, 34591642, 37076618, 9164480, 9372924, 21962512, 17154534, 22431748, 16713569]; SMAD1 [HPRD, SPIKE; PMID 15231748]; SMARCB1 [SPIKE; PMID 19805520]; TDG [HPRD, Lit-BM-17; PMID 12505994]; XPC [HINT, HPRD; PMID 16627479, 17897675, 11279143]

Intercellular roles and location: intracellular